Reaction: PMF (MNXM01) [side 1] + Cd(2+) (MNXM733186) [side 2] = PMF (MNXM01) [side 2] + Cd(2+) (MNXM733186) [side 1]
Mass and charge balanced. Transport between compartments.

The same reaction in each source database:
- BiGG: H+ [cytosol] + Cadmium [periplasm] = Cadmium [cytosol] + H+ [periplasm]
- MetaCyc: H+ [outside] + Cd2+ [inside] => H+ [inside] + Cd2+ [outside]
- Rhea: Cd(2+)(in) + H(+)(out) = Cd(2+)(out) + H(+)(in)
- ModelSEED: H+ [outside] + Cd2+ [inside] = H+ [inside] + Cd2+ [outside]

Names: Cadmium (Cd+2) transport out via proton antiport (periplasm); Cd2+:proton antiport; TRANS-RXN0-244.cp; cadmium (Cd+2) transport out via proton antiport; TRANS-RXNAVI-26352.ce.brachyexp.CD+2_CD+2

Source identifiers: BiGG CD2t3pp, MetaCyc TRANS-RXN0-244, Rhea 28739, ModelSEED rxn08196, ModelSEED rxn13814
MetaNetX MNXR96497
